DNA topoisomerase (ATP-hydrolysing) (EC 5.6.2.2): catalytic mechanism

E. coli DNA gyrase is a member of the family of type II topoisomerases, which change the topology of DNA by cleaving both the phosphodiester backbones of the double-stranded DNA, transporting another double-stranded segement through the enzyme bridged gap, and then religating the DNA. Therefore, E. coli DNA gyrase catalyses the relaxation of negatively supercoiled DNA, and is uniquely also able to introduce negative supercoils into DNA at the expense of ATP hydrolysis. By introducing a transient break into the DNA substrate, pasing another piece of DNA though the gap and releasing it, the enzyme relieves topological contraints caused by replication and transcription complexes moving along the DNA. The enzyme consists of 2 GyrA and 2 GyrB subunits. The catalytic domain is found on the GyrA subunit, whilst the ATP hydrolysis site is found on GyrB.
Reference protein: DNA gyrase subunit B, gyrB (P0AES7) of Escherichia coli O157:H7; DNA gyrase subunit A, gyrA (P0AES4) of Escherichia coli (strain K12)
Reaction: water (CHEBI:15377) + DNA polyanion (CHEBI:83828) + ATP(4-) (CHEBI:30616) => ADP(3-) (CHEBI:456216) + hydrogenphosphate (CHEBI:43474) + hydron (CHEBI:15378) + DNA polyanion (CHEBI:83828)

Mechanism proposal 1 (rating 3 of 3): The DNA gyrase enzyme catalyses the cleavage of and religation of DNA. The active site Tyr 122 is polarised by the magnesium ion, making it more susceptible to deprotonation by the his 78 general base of GyrA. Tyr 122 nucleophilically attacks the scissile phosphate group, which forms a negatively charged pentacovalent phosphate intermediate. This intermediate is stabilised by both magnesium ions and also by the positively charged side chain of Arg 32 on the GyrA subunit. The 3' bridging O atom is stabilised by Mg2+ to make to 3' oxyanion a better leaving group and to ensure the 3'-hydroxyl group is produced. The unstable 3'-oxyanion group is protonated by an unidentified acid (possibly conserved Lys 449 of GyrB).
Step 1. His 78 deprotonates Tyr 122, activating the phenol group. The oxygen of the phenol is coordinated to the second Mg ion which stabilizes the conjugate base.
Step 2. There is nucleophilic attack from Tyr 122 on to the scissile phosphate group. This forms a penta-covalent intermediate which is stabilized by both the Mg ions and Arg 32.
Step 3. The bond between the phosphate and the 3'hydroxyl is cleaved. The bridging oxygen is coordinated to the first Mg ion this makes the 3'-oxyanion a better leaving group. The 3'oxy-anion accepts a proton (from an unknown source). This concludes the cleavage step of the gyrase action.
Step 4. The following steps concern the religation process, which occurs after the topological change of DNA. Intramolecular proton transfer between the phosphate and the 3' hydroxyl of the cleaved DNA promotes the nucleophilic attack of the hydroxyl on to the scissile phosphate. Forming the same intermediate as before.
Step 5. A water molecule deprotonates the scissile phosphate.
Step 6. Tyr 122 is cleaved from the phosphate and is protonated by a hydrononium ion. This completes the religation process.
Chemical components: bimolecular nucleophilic addition, intermediate terminated, native state of enzyme regenerated, proton relay, intermediate formation, proton transfer, intramolecular elimination
References: The Role of GyrB in the DNA Cleavage-religation Reaction of DNA Gyrase: A Proposed Two Metal-ion Mechanism (PMID:12051843); Substrate-mediated proton relay mechanism for the religation reaction in topoisomerase II. (PMID:24047515)

Catalytic residues:
- His78 (His78 in PDB 1ab4 chain A, CATH 3.90.199.10): proton acceptor
- Arg32 (Arg32 in PDB 1ab4 chain A, CATH 3.90.199.10): electrostatic stabiliser
- Tyr122 (Tyr122 in PDB 1ab4 chain A, CATH 3.90.199.10): metal ligand, nucleofuge, nucleophile, proton acceptor, proton donor
- Asp498: metal ligand
- Asp500: metal ligand
- Asp502: metal ligand
- Glu424: metal ligand
